Organism: Homo sapiens
Category: Metabolite Pathway / Drug Action

## Description
Methapyrilene is an H1-antihistamine. H1-antihistamines interfere with the agonist action of histamine at the H1 receptor and are administered to attenuate inflammatory process in order to treat conditions such as allergic rhinitis, allergic conjunctivitis, and urticaria. H1-antihistamines act on H1 receptors in T-cells to inhibit the immune response, in blood vessels to constrict dilated blood vessels, and in smooth muscles of lungs and intestines to relax those muscles. Allergies causes blood vessel dilation which causes swelling (edema) and fluid leakage. Methapyrilene inhibits the H1 histamine receptor on blood vessel endothelial cells. This normally activates the Gq signalling cascade which activates phospholipase C which catalyzes the production of Inositol 1,4,5-trisphosphate (IP3) and Diacylglycerol (DAG). Because of the inhibition, IP3 doesn't activate the release of calcium from the sarcoplasmic reticulum, and DAG doesn't activate the release of calcium into the cytosol of the endothelial cell. This causes a low concentration of calcium in the cytosol, and it, therefore, cannot bind to calmodulin. Calcium bound calmodulin is required for the activation of the calmodulin-binding domain of nitric oxide synthase. The inhibition of nitric oxide synthesis prevents the activation of myosin light chain phosphatase. This causes an accumulation of myosin light chain-phosphate which causes the muscle to contract and the blood vessel to constrict, decreasing the swelling and fluid leakage from the blood vessels caused by allergens.

## Proteins
Protein kinase C alpha type (PRKCA, P17252); Histamine H1 receptor (HRH1, P35367); Nitric oxide synthase, endothelial (NOS3, P29474); Voltage-dependent P/Q-type calcium channel subunit alpha-1A (CACNA1A, O00555); Voltage-dependent L-type calcium channel subunit beta-1 (CACNB1, Q02641); Voltage-dependent calcium channel subunit alpha-2/delta-2 (CACNA2D2, Q9NY47); Inositol 1,4,5-trisphosphate receptor type 1 (ITPR1, Q14643); Myosin light chain 3 (MYL3, P08590); Calmodulin-1 (CALM1, P0DP23); Myosin light chain kinase, smooth muscle (MYLK, Q15746); Phospholipase; Calmodulin

## Genes in the diagram
GNAQ, PLCB1, PPP1CB

## Compounds and other labels in the diagram
Activation; Calcium; Citrulline; diacylglycerol; FAD; Flavin Mononucleotide; Histamine; Hydrogen Ion; Inhibition; Inositol 1,4,5-trisphosphate; L-Arginine; Magnesium; Manganese; Methapyrilene; NADP; NADPH; Nitric oxide; Oxygen; Phosphatidylinositol 4,5-bisphosphate; Protein; Tetrahydrobiopterin; Water

## References
PMID 22035879, PMID 7913608, PMID 2174351, PMID 11752352, PMID 2890562, PMID 6701456, PMID 6387510, PMID 1678430, PMID 6449094, PMID 29126136, PMID 6385987, PMID 7925473, PMID 12508121, PMID 3417683, PMID 3357795, PMID 2789520, PMID 11118617

Pathway: Methapyrilene H1-Antihistamine Blood Vessel Constriction Action Pathway (SMP0175000, PW176687)